Low affinity potassium transport system protein kup (kup, b3747, UniProt P63183); also called Kup system potassium uptake protein

Organism: Escherichia coli K-12 MG1655
Location: Cell inner membrane; Multi-pass membrane protein
General function: Involved in potassium ion transmembrane transporter activity
Specific function: Responsible for the low-affinity transport of potassium into the cell, with the probable concomitant uptake of protons (symport system). Can also transport cesium

Metabolites
Hydrogen ion; Potassium

Gene Ontology
Component: cell part; membrane
Function: cation transmembrane transporter activity; inorganic cation transmembrane transporter activity; ion transmembrane transporter activity; monovalent inorganic cation transmembrane transporter activity; potassium ion transmembrane transporter activity; substrate-specific transmembrane transporter activity; transmembrane transporter activity; transporter activity
Process: cation transport; establishment of localization; ion transport; monovalent inorganic cation transport; potassium ion transport; transport

References
PMID 8265357, PMID 9278503, PMID 2649491, PMID 7686882, PMID 15919996, PMID 16738553, PMID 16397293, PMID 8226635, PMID 10214935, PMID 11682179